SynGO synapse annotation of Ywhaz
GO-CAM causal activity model. Organism: Rattus norvegicus.
Rationale: From results section: "...a large proportion of 14-3-3z was found in membrane associated fractions and revealed a pattern of distribution that closely resembled that of GABABR1a (Fig. 5, bottom panel, lanes 3-7). These patterns of distribution suggest an enrichment of GABABR1a and 14-3-3z in pre- and postsynaptic fractions." From fig 1: "GABABR1 associates with 14-3-3z in brain pull down assays." From fig 4: "GABABR1a colocalizes with 14-3-3z in a heterologous expression system and in hippocampal neurons.". Experimental description: From Experimental Methods section: "Briefly, brains from adult rats (;10 g) were homogenized in 10 vol of 0.32M sucrose using a glass-Teflon homogenizer and 50 strokes." - "Hippocampal neuron primary cultures and immunofluorescence. Hippocampal neurons were obtained from E18 rats" - Species of over-expressed YWHAZ is not stated in the publication.
Gene products: Ywhaz

Annotated activities:
1. activity of Ywhaz [cell fractionation, cell-based assay, confocal microscopy, direct assay, immunodetection assay, over expression analysis, qualitative western immunoblotting: PMID 11178869]
   occurs in: postsynaptic specialization [PMID 11178869]